(3S)-diazinane-3-carboxylate biosynthesis (MetaCyc pathway; reactions matched in BKMS-react)

- L-ornithine N5-monooxygenase (NADPH) (EC 1.14.13.195); L-ornithine N5-monooxygenase [NAD(P)H] (EC 1.14.13.196): L-ornithine + NADPH + H+ + O2 = N5-hydroxy-L-ornithine + NADP+ + H2O
   note: natural substrates
   ids: MetaCyc RXN-11128,RXN-13783; BRENDA BR49228
- L-ornithine N5-monooxygenase (NADPH) (EC 1.14.13.195); L-ornithine N5-monooxygenase [NAD(P)H] (EC 1.14.13.196): L-ornithine + NADH + H+ + O2 = N5-hydroxy-L-ornithine + NAD+ + H2O
   note: natural substrates
   ids: MetaCyc RXN-13783_WOP; BRENDA BR50843_WOP
- L-piperazate synthase (EC 4.8.1.1): N5-hydroxy-L-ornithine = (3S)-1,2-diazinane-3-carboxylate + H2O
   note: natural substrates
   ids: MetaCyc RXN-22541; BRENDA BR53381,BS460217
Gene names in square brackets are Swiss-Prot proteins with that EC number.